The Minor Capsid Protein, gp7 of Baccilus subtilis Phage SPP1 (gp7) Family (TC 9.B.78)
============================================================

Transporter Classification Database family. Class 9: Incompletely Characterized Transport Systems; subclass 9.B: Putative transport proteins. 1 transport systems.

9.B.78.1.1  The (potential pore-forming minor capsid protein of B. subtilis phage SPP1, gp7. BacteriaGp7 of Bacillus subtilis phage, SPP1. (Q38442)